# hsa-miR-3613-5p

Organism: Homo sapiens
Source: miRTarBase
Content: experimentally tested microRNA to target interactions; genes are those of the organism named

Weak evidence from HITS-CLIP, PMID 19536157 (3):
- RWDD2A (RWD domain containing 2A)
- STRBP (spermatid perinuclear RNA binding protein)
- TNFRSF13C (TNF receptor superfamily member 13C)

Weak evidence from HITS-CLIP, PMID 23313552 (4):
- HNRNPA1 (heterogeneous nuclear ribonucleoprotein A1)
- HNRNPA1L2 (heterogeneous nuclear ribonucleoprotein A1 like 2)
- NCR3LG1 (natural killer cell cytotoxicity receptor 3 ligand 1)
- SARAF (store-operated calcium entry associated regulatory factor)

Weak evidence from HITS-CLIP, PMID 23824327 (7):
- AFAP1 (actin filament associated protein 1)
- COG6 (component of oligomeric golgi complex 6)
- LHFPL6 (LHFPL tetraspan subfamily member 6)
- MTX3 (metaxin 3)
- NHSL1 (NHS like 1)
- NTNG2 (netrin G2)
- XKR4 (XK related 4)

Weak evidence from HITS-CLIP, PMID 27418678 (2):
KATNAL1, NTNG1

Weak evidence from PAR-CLIP, PMID 20371350 (6):
CDK6, RBM41, NREP, YY1, GPR141, EIF4A1

Weak evidence from PAR-CLIP, PMID 21572407 (6):
LCOR LMNB2 MED10 MMS22L MTF2 VEZF1

Weak evidence from PAR-CLIP, PMID 22012620 (4):
- DDX17 (DEAD-box helicase 17)
- LIMA1 (LIM domain and actin binding 1)
- MYO10 (myosin X)
- QSER1 (glutamine and serine rich 1)

Weak evidence from PAR-CLIP, PMID 22100165 (3):
- CUL3 (cullin 3)
- RORA (RAR related orphan receptor A)
- SMC3 (structural maintenance of chromosomes 3)

Weak evidence from PAR-CLIP, PMID 23446348 (1):
- ANP32B (acidic nuclear phosphoprotein 32 family member B)

Weak evidence from PAR-CLIP, PMID 23592263 (10):
ARID1A F11R FLVCR1 H3-5 MT1E MT2A PCGF3 PRKAA1 UBBP4 VPS13B

Weak evidence from PAR-CLIP, PMID 27292025 (1):
MTCL3
